EC 3.2.1.175: beta-D-glucopyranosyl abscisate beta-glucosidase (BRENDA)
Reaction: D-glucopyranosyl abscisate + H2O = D-glucose + abscisate
Class: Hydrolases > Glycosylases > Glycosidases, i.e. enzymes that hydrolyse O- and S-glycosyl compounds
Synonyms: ABA-beta-D-glucosidase, ABA-GE hydrolyzing activity, AtBG1, beta-glucosidase homolog 1, beta-glucosidase homolog 2, BG1, BG2
MetaCyc pathways: abscisic acid degradation by glucosylation

Schroeder, J.I.; Nambara, E. A quick release mechanism for abscisic acid (2006), Cell, 126, 1023-1025.
Organisms: Arabidopsis thaliana
Protein: BGLU18 (Q9SE50)
Natural substrates and products: beta-D-glucopyranosyl abscisate + H2O -> beta-D-glucopyranose + abscisate (the stress hormone abscisic acid that enables plants to survive recurring stresses such as drought, cold, and high salt in soils. Abscisate concentrations can be rapidly increased in response to these osmotic stresses. The cleavage of glucose-conjugated abscisate by an abscisate-specific beta-glucosidase, AtBG1, is a way to produce bioactive abscisate in response to dehydration stress and also day/night conditions)
Substrates and products: beta-D-glucopyranosyl abscisate + H2O -> beta-D-glucopyranose + abscisate
Localisation: endoplasmic reticulum
Names used: AtBG1

Lee, K.H.; Piao, H.L., Kim, H.Y.; Choi, S.M.; Jiang, F.; Hartung, W.; Hwang, I.; Kwak, J.M.; Lee, I.J.; Hwang, I. Activation of glucosidase via stress-induced polymerization rapidly increases active pools of abscisic acid (2006), Cell, 126, 1109-1120.
Organisms: Arabidopsis thaliana
Protein: BGLU18 (Q9SE50) (ecotype Columbia)
Natural substrates and products: beta-D-glucopyranosyl abscisate + H2O -> beta-D-glucopyranose + abscisate (abscisic acid is a phytohormone critical for plant growth. Dehydration rapidly induces polymerization of the beta-D-glucopyranosyl abscisate hydrolyzing enzyme AtBG1, resulting in a 4fold increase in enzymatic activity. Diurnal increases in abscisate levels are attributable to polymerization-mediated AtBG1 activation. Activation of inactive abscisate pools by polymerized AtBG1 is a mechanism by which plants rapidly adjust abscisate levels and respond to changing environmental cues. Assembly of AtBG1 into higher molecular weight forms upon dehydration stress occurs at a mild condition such as exposure to 30% relative humidity for 30 min, indicating that the response is very sensitive to dehydration stress)
Substrates and products: beta-D-glucopyranosyl abscisate + H2O -> beta-D-glucopyranose + abscisate (the enzyme is specific for beta-D-glucopyranosyl abscisate); the enzyme does not hydrolyze beta-D-glucopyranosyl zeatin
Function: malfunction (loss of AtBG1 causes defective stomatal movement, early germination, abiotic stress-sensitive phenotypes, and lower abscisate levels, whereas plants with ectopic AtBG1 accumulate higher abscisate levels and display enhanced tolerance to abiotic stress); metabolism (abscisic acid is a phytohormone critical for plant growth. Dehydration rapidly induces polymerization of the beta-D-glucopyranosyl abscisate hydrolyzing enzyme AtBG1, resulting in a 4fold increase in enzymatic activity. Diurnal increases in abscisate levels are attributable to polymerization-mediated AtBG1 activation. Activation of inactive abscisate pools by polymerized AtBG1 is a mechanism by which plants rapidly adjust abscisate levels and respond to changing environmental cues)
Localisation: endoplasmic reticulum (abscisate generated by AtBG1 in the endoplasmic reticulum is secreted from cells into the apoplastic space of the leaf where it may play a role in initiation of ABA signaling)
Source tissue: leaf (hydathodes of rosette and cauline leaves); seed
Post-translational modification: glycoprotein; dehydration rapidly induces polymerization of the beta-D-glucopyranosyl abscisate hydrolyzing enzyme AtBG1, resulting in a 4fold increase in enzymatic activity. Assembly of AtBG1 into higher molecular weight forms upon dehydration stress occurs at a mild condition such as exposure to 30% relative humidity for 30 min, indicating that the response is very sensitive to dehydration stress
Variants: DELTAC105 (a deletion mutant that lacks 105 residues at the C terminus. NO activity); E207Q (the amount of abscisate released by the mutant enzyme is reduced to 25% of that of the wild-type value, indicating that glutamic acid at position 207 is important for hydrolytic activity)
Subunits: decamer (10 * 60000, main peak of AtBG1 in dehydration-stressed plants. Dehydration rapidly induces polymerization of AtBG1, resulting in a 4fold increase in enzymatic activity. Diurnal increases in abscisate levels are attributable to polymerization-mediated AtBG1 activation)
Molecular weight: 60000 Da (10 * 60000, main peak of AtBG1 in dehydration-stressed plants. Dehydration rapidly induces polymerization of AtBG1, resulting in a 4fold increase in enzymatic activity. Diurnal increases in abscisate levels are attributable to polymerization-mediated AtBG1 activation)
Names used: ABA-GE hydrolyzing activity; AtBG1

Verslues, P.E.; Zhu, J.K. New developments in abscisic acid perception and metabolism (2007), Curr. Opin. Plant Biol., 10, 447-452.
Organisms: Arabidopsis thaliana
Protein: BGLU18 (Q9SE50)
Natural substrates and products: beta-D-glucopyranosyl abscisate + H2O -> beta-D-glucopyranose + abscisate
Function: malfunction (atbg1 plants exhibit abscisate deficiency and show decreased seed abscisate levels and a slightly decreased level of dehydration induced abscisate accumulation)
Expression: up-regulated (upregulated by salt stress)
Localisation: endoplasmic reticulum
Subunits: decamer (dehydration treatment causes ATBG1 to polymerize (molecular weights consistent with ATBG1 10-mers are observed) and this polymerization increases the specific activity of ATBG1 in hydrolysis of beta-D-glucopyranosyl abscisate)
Names used: AtBG1

Dietz, K.J.; Sauter, A.; Wichert, K.; Messdaghi, D.; Hartung, W. Extracellular beta-glucosidase activity in barley involved in the hydrolysis of ABA glucose conjugate in leaves (2000), J. Exp. Bot., 51, 937-944.
Organisms: Hordeum vulgare
Protein: cv. Gerbel
Natural substrates and products: beta-D-glucopyranosyl abscisate + H2O -> beta-D-glucopyranose + abscisate (the enzyme is involved in root/shoot signalling in plants)
Substrates and products: beta-D-glucopyranosyl abscisate + H2O -> beta-D-glucose + abscisate; p-nitrophenyl-beta-D-glucopyranoside + H2O -> beta-D-glucopyranose + p-nitrophenol
Inhibitors (-): beta-D-glucopyranosyl abscisate (inhibits activity with p-nitrophenol-beta-D-glucopyranoside as substrate)
Ki: 0.4 mM for beta-D-glucopyranosyl abscisate (pH 4.8, 37°C)
KM: 1.8 mM for p-nitrophenyl-beta-D-glucopyranoside (pH 4.8, 37°C)
Localisation: apoplast
Source tissue: leaf (isolated from primary leaf 8 and 15 days after sowing. The activity of beta-D-glucosidase declines with leaf age)
pH optimum: 4.8 (assay at); 5.5
pH range: 4.5-6.5 (pH 4.5: about 50% of maximal activity, pH 6.5: about 40% of maximal activity)
Temperature optimum: 37 °C (assay at)

Kato-Noguchi, H.; Tanaka, Y. Effect of ABA-beta-D-glucopyranosyl ester and activity of ABA-beta-D-glucosidase in Arabidopsis thaliana (2008), J. Plant Physiol., 165, 788-790.
Organisms: Arabidopsis thaliana
Protein: BGLU18 (Q9SE50) (L. ecotype Columbia)
Natural substrates and products: beta-D-glucopyranosyl abscisate + H2O -> beta-D-glucopyranose + abscisate (librated free abscisate may induce growth inhibition in Arabidopsis hypocotyls. Exogenously applied beta-D-glucopyranosyl abscisate may be absorbed by roots and hydrolyzed by beta-D-glucosidase, with the subsequent release of abscisate, which would potentially inhibit the growth of Arabidopsis hypocotyls)
Substrates and products: beta-D-glucopyranosyl abscisate + H2O -> beta-D-glucopyranose + abscisate
KM: 0.41 mM for beta-D-glucopyranosyl abscisate (pH 6.0, 35°C)
Specific activity: 0.017 µmol/min/mg (pH 6.0, 35°C, activity in control seedlings)
Expression: up-regulated (at the concentration of 100 mM beta-D-glucopyranosyl abscisate, the activity is 1.7fold greater than in controls, which suggests that beta-D-glucopyranosyl abscisate might cause enzyme induction)
Source tissue: seedling
pH optimum: 6 (enzyme in crude extract)
Temperature optimum: 35 °C (assay at)
Names used: ABA-beta-D-glucosidase

Han, Y.J.; Cho, K.C.; Hwang, O.J.; Choi, Y.S.; Shin, A.Y.; Hwang, I.; Kim, J.I. Overexpression of an Arabidopsis beta-glucosidase gene enhances drought resistance with dwarf phenotype in creeping bentgrass (2012), Plant Cell Rep., 31, 1677-1686.
Organisms: Arabidopsis thaliana
Substrates and products: beta-D-glucopyranoyl abscisate + H2O -> D-glucose + abscisate
Function: physiological function (the Arabidopsis beta-glucosidase AtBG1 hydrolyzes glucose-conjugated, biologically inactive abscisic acid to produce active abscisic acid, which increases the level of abscisic acid in plants. The phytohormone abscisic acid is critical for growth, development, and survival of plants in response to environmental stresses)
Source tissue: leaf; root
Cloning: recombinant expression in creeping bentgrass cv. Crenshaw via Agrobacterium tumefaciens strain EHA105 transformation system. the engineered plants shw increased abscisic acid levels, phenotype of transgenic plants
Names used: AtBG1

Xu, Z.Y.; Lee, K.H.; Dong, T.; Jeong, J.C.; Jin, J.B.; Kanno, Y.; Kim, D.H.; Kim, S.Y.; Seo, M.; Bressan, R.A.; Yun, D.J.; Hwang, I. A vacuolar beta-glucosidase homolog that possesses glucose-conjugated abscisic acid hydrolyzing activity plays an important role in osmotic stress responses in Arabidopsis (2012), Plant Cell, 24, 2184-2199.
Organisms: Arabidopsis thaliana, Arabidopsis thaliana Col-0
Protein: BGLU18 (Q9SE50) [Arabidopsis thaliana, Arabidopsis thaliana Col-0]
Substrates and products: Glc-conjugated abscisic acid + H2O -> abscisic acid + D-glucose (in vitro activity of isozyme BG2) [Arabidopsis thaliana, Arabidopsis thaliana Col-0]
Function: malfunction (multiple Arabidopsis thaliana bg2 alleles with a T-DNA insertion in BG2 are more sensitive to dehydration and NaCl stress compared to the wild-type enzyme, whereas BG2 overexpression results in enhanced resistance to dehydration and NaCl stress) [Arabidopsis thaliana]; physiological function (in addition to the de novo biosynthesis, abscisic acid is produced in multiple organelles by organelle-specific beta-glucosidases in response to abiotic stresses. BG2 increases abscisic acid levels in protoplasts upon application of exogenous Glc-conjugated abscisic acid) [Arabidopsis thaliana]; physiological function (in Arabidopsis thaliana, abscisic acid levels are increased both through de novo biosynthesis and via beta-glucosidase homolog 1-mediated hydrolysis of Glc-conjugated abscisic acid. In addition to the de novo biosynthesis, abscisic acid is produced in multiple organelles by organelle-specific beta-glucosidases in response to abiotic stresses) [Arabidopsis thaliana]
Expression: up-regulated (the recombinant enzyme is induced by Glc-conjugated abscisic acid) [Arabidopsis thaliana]
Localisation: vacuole (BG2 localizes to the central vacuole. The N-terminal region of enzyme BG2 is responsible for the vacuolar targeting. The majority of BG2 localizes to the vacuole) [Arabidopsis thaliana]
Variants: E426Q (site-directed mutagenesis the enzyme is not induced by Glc-conjugated abscisic acid and shows reduced activity compared to the wild-type enzyme) [Arabidopsis thaliana]; overexpression of BG2 rescues the bg1 mutant phenotype, as observed for the overexpression of NCED3 in bg1 mutants. NaCl stress-sensitive root growth of bg2-1 and bg2-2 mutants [Arabidopsis thaliana]; overexpression of NCED3 in bg1 mutants [Arabidopsis thaliana]
Subunits: x * 98000, GFP-tagged enzyme, SDS-PAGE [Arabidopsis thaliana]
Molecular weight: 98000 Da (x * 98000, GFP-tagged enzyme, SDS-PAGE) [Arabidopsis thaliana]
Cloning: transient expression of HA-tagged wild-type enzyme and mutant E426Q in protoplasts, expression of GFP-tagged enzyme in vacuoles [Arabidopsis thaliana]; transient expression of HA-tagged wild-type enzyme BG1 in protoplasts [Arabidopsis thaliana]
Purification: recombinant GFP-tagged enzyme from vacuoles by ultracentrifugation [Arabidopsis thaliana]
Names used: beta-glucosidase homolog 1 [Arabidopsis thaliana]; beta-glucosidase homolog 2 [Arabidopsis thaliana]; BG1 [Arabidopsis thaliana]; BG2 [Arabidopsis thaliana]